MNXR133909: nitronate monooxygenase

Reaction: 2 nitrite + 2 propanal = 2 Propyl-1-nitronate + O2
Not balanced or not checked.
Compounds:
- nitrite (MNXM107; chebi:16301), NO2, charge -1, SMILES O=N[O-]
- propanal (MNXM821; chebi:17153), C3H6O, charge 0, SMILES CCC=O
- Propyl-1-nitronate (MNXM168918; sabiorkM:23738)
- O2 (MNXM735438; chebi:15379), O2, charge 0, SMILES O=O
EC numbers: 1.13.12.16 (nitronate monooxygenase)

The same reaction in each source database:
- SABIO-RK 9684: O2 + 2 Propyl-1-nitronate = 2 Propanal + 2 Nitrite
